Gevertz2018 - cancer treatment with oncolytic viruses and dendritic cell injections minimal model (BioModels BIOMD0000000817)

Organism: Mus musculus
Publication: PMID 30510594
Annotated as: DOID:1909, EFO:0000311, NCIT:C62713, EFO:0000756

The model is based on 'Developing a Minimally Structured Mathematical Model of Cancer Treatment with Oncolytic Viruses and Dendritic Cell Injections', PMID:30510594. Author:Jana L.Gevertz and Joanna R.Wares. This model describes the minimal model described in section 2.1. Built by COPASI 4.24( Build 197) Abstract: Mathematical models of biological systems must strike a balance between being sufficiently complex to capture important biological features, while being simple enough that they remain tractable through analysis or simulation. In this work, we rigorously explore how to balance these competing interests when modeling murine melanoma treatment with oncolytic viruses and dendritic cell injections. Previously, we developed a system of six ordinary differential equations containing fourteen parameters that well describes experimental data on the efficacy of these treatments. Here, we explore whether this previously developed model is the minimal model needed to accurately describe the data. Using a variety of techniques, including sensitivity analyses and a parameter sloppiness analysis, we find that our model can be reduced by one variable and three parameters and still give excellent fits to the data. We also argue that our model is not too simple to capture the dynamics of the data, and that the original and minimal models make similar predictions about the efficacy and robustness of protocols not considered in experiments. Reducing the model to its minimal form allows us to increase the tractability of the system in the face of parametric uncertainty.

Compartments: compartment (size 1) NCIT:C13413

Species
- Uninfected Tumor Cell U: symbol Uninfected_Tumor_Cell_U; initial 57.414; EFO:0000311; BTO:0002014
- Infected Cancer Cell I: symbol Infected_Cancer_Cell_I; initial 0; BTO:0002014; EFO:0000311; NCIT:C25401
- Oncolytic Adenovirus V: symbol Oncolytic_Adenovirus_V; initial 0; NCIT:C28373; NCIT:C14179
- Tumor-targeting T cells T: symbol Tumor_targeting_T_cells_T; initial 0; NCIT:C129906; NCIT:C64542
- Naive T cells A: symbol Naive_T_cells_A; initial 0; NCIT:C129906
- Dendritic Cells D: symbol Dendritic_Cells_D; initial 0; BTO:0002042; NCIT:C12583
- Total cells N: symbol Total_cells_N; initial 57.414; fixed; BTO:0002014; EFO:0000311; NCIT:C129906
- total tumor cells: symbol total_tumor_cells; initial 57.414; fixed; EFO:0000311; BTO:0002014

Reactions
1. Tumor cell U exponential growth: (nothing) => Uninfected Tumor Cell U
   rate = compartment * Function_for_Tumor_Cell_exponential_growth(r, Uninfected_Tumor_Cell_U)
   GO:0040007
2. Tumour cell U elimination: Uninfected Tumor Cell U => (nothing)
   modifiers: Infected Cancer Cell I (raises the rate), Tumor-targeting T cells T (raises the rate), Total cells N (lowers the rate)
   rate = compartment * Function_for_Tumor_Cell_elimination(k0, c_kill, Infected_Cancer_Cell_I, Uninfected_Tumor_Cell_U, Tumor_targeting_T_cells_T, Total_cells_N)
3. Tumor Cell U infection: Uninfected Tumor Cell U => Infected Cancer Cell I
   modifiers: Oncolytic Adenovirus V (raises the rate), Total cells N (lowers the rate)
   rate = compartment * Function_for_Tumor_Cell_infection(beta, Uninfected_Tumor_Cell_U, Oncolytic_Adenovirus_V, Total_cells_N)
   GO:0019089
4. Infected Tumor Cell I death: Infected Cancer Cell I => (nothing)
   rate = compartment * Function_for_Infected_Tumor_Cell_death(delta_I, Infected_Cancer_Cell_I)
5. Infected Tumor Cell I elimination: Infected Cancer Cell I => (nothing)
   modifiers: Tumor-targeting T cells T (raises the rate), Total cells N (lowers the rate)
   rate = compartment * Function_for_Infected_Tumor_Cell_elimination(k0, c_kill, Infected_Cancer_Cell_I, Tumor_targeting_T_cells_T, Total_cells_N)
6. Treatment with virus: (nothing) => Oncolytic Adenovirus V
   rate = compartment * Function_for_treatment_with_virus(U_V)
   GO:0035737
7. Natural decay of virus: Oncolytic Adenovirus V => (nothing)
   rate = compartment * Function_for_natural_decay_of_virus(delta_V, Oncolytic_Adenovirus_V)
8. Release of virus: (nothing) => Oncolytic Adenovirus V
   modifier: Infected Cancer Cell I (raises the rate)
   rate = compartment * Function_for_release_of_virus(alpha, delta_I, Infected_Cancer_Cell_I)
9. Activation of T cells;4-1BBL: (nothing) => Tumor-targeting T cells T
   modifier: Infected Cancer Cell I (raises the rate)
   rate = compartment * Function_for_Activation_of_T_cells__4_1BBL(C_T, Infected_Cancer_Cell_I)
   GO:0051132
10. Production of T cells: (nothing) => Tumor-targeting T cells T
   modifier: Dendritic Cells D (raises the rate)
   rate = compartment * Function_for_production_of_T_cells(chi_D, Dendritic_Cells_D)
11. natural death of T cells: Tumor-targeting T cells T => (nothing)
   rate = compartment * Function_for_natural_death_of_T_cells(delta_T, Tumor_targeting_T_cells_T)
12. Treatment with Dendritic Cells D: (nothing) => Dendritic Cells D
   rate = compartment * Function_for_treatment_of_DC(U_D)
   GO:0035737
13. natural decay of Dendritic Cells D: Dendritic Cells D => (nothing)
   rate = compartment * Function_for_natural_decay_of_DC(delta_D, Dendritic_Cells_D)

Rules and equations
- Total_cells_N = Uninfected_Tumor_Cell_U + Infected_Cancer_Cell_I + Tumor_targeting_T_cells_T
- total_tumor_cells = Uninfected_Tumor_Cell_U + Infected_Cancer_Cell_I

Functions
- Function_for_Tumor_Cell_exponential_growth(r, U) = r * U
- Function_for_Tumor_Cell_infection(beta, U, V, N) = beta * U * V / N
- Function_for_Tumor_Cell_elimination(k0, c_kill, I, U, T, N) = (k0 + c_kill * I) * U * T / N
- Function_for_Infected_Tumor_Cell_death(delta_I, I) = delta_I * I
- Function_for_Infected_Tumor_Cell_elimination(k0, c_kill, I, T, N) = (k0 + c_kill * I) * I * T / N
- Function_for_treatment_with_virus(U_V) = U_V
- Function_for_release_of_virus(alpha, delta_I, I) = alpha * delta_I * I
- Function_for_natural_decay_of_virus(delta_V, V) = delta_V * V
- Function_for_Activation_of_T_cells__4_1BBL(C_T, I) = C_T * I
- Function_for_natural_death_of_T_cells(delta_T, T) = delta_T * T
- Function_for_production_of_T_cells(chi_D, D) = chi_D * D
- Function_for_treatment_of_DC(U_D) = U_D
- Function_for_natural_decay_of_DC(delta_D, D) = delta_D * D

Parameters
r = 0.3198; beta = 1.00854; k0 = 2; c_kill = 0.623397; delta_I = 1; U_V = 0; alpha = 3; delta_V = 2.3; C_T = 1.42806; chi_D = 4.90189; delta_T = 0.35; U_D = 0
delta_D = 0.35; OV_dose (OV dose) = 2.5; D0 = 1

Events
- OV 1: when time = 0, set Oncolytic_Adenovirus_V = Oncolytic_Adenovirus_V + OV_dose
- OV 2: when time = 2, set Oncolytic_Adenovirus_V = Oncolytic_Adenovirus_V + OV_dose
- OV 3: when time = 4, set Oncolytic_Adenovirus_V = Oncolytic_Adenovirus_V + OV_dose
- AD 1: when time = 1, set Dendritic_Cells_D = Dendritic_Cells_D + D0
- AD 2: when time = 3, set Dendritic_Cells_D = Dendritic_Cells_D + D0
- AD 3: when time = 5, set Dendritic_Cells_D = D0 + Dendritic_Cells_D